Reaction: fa6coa + ACP = CoA + 14-methyl-pentadecanoyl-ACP
Not balanced or not checked.
Compounds:
- fa6coa (MNXM5746; seedM:cpd11441)
- ACP (MNXM740696; seedM:cpd11493)
- CoA (MNXM727276; chebi:57287), C21H32N7O16P3S, charge -4, SMILES CC(C)(COP(=O)([O-])OP(=O)([O-])OC[C@H]1O[C@@H](N2C=NC3=C2N=CN=C3N)[C@H](O)[C@@H]1OP(=O)([O-])[O-])[C@@H](O)C(=O)NCCC(=O)NCCS
- 14-methyl-pentadecanoyl-ACP (MNXM8023; seedM:cpd11569)

The same reaction in each source database:
- ModelSEED: CoA + 2 H+ + 14-methyl-pentadecanoyl-ACP = fa6coa + ACP

Names: 14-methyl-pentadecanoyl-ACP:[acyl-carrier-protein] transferase
EC numbers: 2.3.1.0
Source identifiers: ModelSEED rxn05456
MetaNetX MNXR134953
